A drug

[Properties]
- Source: Eriobotrya japonica
- Component: (Eriojaposide A | Eriojaposide B), Ursolic acid, Euscaphic acid, Maslinic acid, Chlorogenic acid, Procyanidin, Amygdalin, Nerolidol

[Efficacy]
- Anti-emetic, Anti-inflammatory

The drug described above: Loquat leaf (JP18)
KEGG drug D06781

[Classification]
- Therapeutic category of drugs in Japan > 5  Crude drugs and Chinese medicine formulations > 51  Crude drugs > 510  Crude drugs > 5100  Crude drugs
- Risk category of Japanese OTC drugs > Third-class OTC drugs > Crude drugs > Loquat leaf
- Traditional Chinese Medicine in Japan > Crude drugs > Drugs for dampness > Cough suppressants and expectorants
- Crude drugs > Dicot plants: rosids > Rosaceae (rose family)
- Drugs listed in the Japanese Pharmacopoeia > Crude drugs

[Comment]
- Rosaceae (rose family) Loquat leaf
- Major component: Nerolidol
- Therapeutic category: 5100
- Product: D06781<JP>

[Cross-references]
- PubChem: 47208432
